SEED subsystem: Glycolate, glyoxylate interconversions

Some bacteria can utilize glycolate as a carbon and energy source in aerobic conditions. This compound is abundant in nature and especially in algae or plants, where it is an important metabolite of photorespiration, often secreted. For example, in marine environment glycolate is a phytoplankton-specific exudate generated during autotrophic photorespiration (e.g. Fogg, 1983; Edenborn and Litchfield, 1987, Lau et al., 2006). Glycolate can compose a substantial proportion (10–50%) of phytoplankton-excreted dissolved organic carbon (DOC) in marine environments (Edenborn and Litchfield, 1987; Leboulanger et al., 1998).

Internally in microorganisms glycolate is formed (i) from 2-phosphoglycolate, a product of some DNA repair processes (Pellicer et al., 2003), by the action of ubiquitous Phosphoglycolate phosphatase (see SS: “2-phosphoglycolate salvage” for details); (ii) from glycoaldehyde via Glycoaldehyde-DH/Aldehyde-DH; and (iii) in cyanobacteria via the oxygenase activity of RUBISCO.

In bacteria glycolate is oxidized into glyoxylate by the enzyme glycolate oxidase (EC 1.1.99.14), a membrane-bound dehydrogenase that appears to be coupled to the electron transport chain for energy generation (Lord, 1972; Sallal and Nimer, 1989). More energy is generated when glyoxylate enters the TCA cycle (Ornston and Ornston, 1969; Lord, 1972). E.g. in marine bacteria, glycolate is thought to represent a major energy source that drives uptake of other compounds (Lau et al., 2006). Plants and animals contain a different type of glycogen oxidase - a directly O2-coupled, H2O2-producing enzyme (EC 1.1.3.15). It’s putative homologs are present only in a few prokaryotes (mostly cyanobacteria) with complete genome sequences available to date (Eisenhut et al., 2006).

A hypothetical operon similar to GlcFDE, but containing only 2 out of 3 subunits, has been annotated here as HypFDR. It is not clear, whether or not it encodes glycolate oxidase.

The oxidation of glycolate to glyoxylate is counterbalanced by constitutive glyoxylate reductase activity, converting glyoxylate back into glycolate, catalyzed by Glyoxylate/ Hydroxypuryvate reductases, acting as a mechanism to remove the excess of highly reactive glyoxylate, thus preventing its conversion to oxalate (Rumsby, Cregeen, 1999). The net flux of carbon in either direction depends on the relative rate of the oxidative and the reductive processes in an organism. The presence of more than one enzyme with glyoxylate reductase activity in a given organism occurs frequently. These enzymes are all related to hydroxypyruvate reductases, and they usually act on both glyoxylate and hydroxypyruvate (Nunez et al., 2001). The majority of these enzymes display marked preference for NADPH over NADH cofactor (Nunez et al., 2001; Rumsby, Cregeen, 1999), with a notable exception of strictly NADH-specific archaeal enzymes (Ohshima T, et al., 2001). However, since cofactor specificity has been tested in only a handful of species, all other orthologs were annotated here as potentially NAD(P)H–specific: Glyoxylate reductase (EC 1.1.1.79) / Glyoxylate reductase (EC 1.1.1.26)